Pathway: tricarboxylic acid cycle
Organism: Bacillus thuringiensis subsp. konkukian (strain 97-27)

Class: Carbohydrate metabolism

Sub-pathway: oxaloacetate from (S)-malate (quinone route)
Step 1 of 1: Probable malate:quinone oxidoreductase, gene mqo (BT9727_2712), UniProt Q6HHE0, EC 1.1.5.4
  (S)-malate + a quinone = a quinol + oxaloacetate [RHEA:46012]
  Cofactors: FAD
  Evidence for the pathway: by sequence model

Sub-pathway: succinate from succinyl-CoA (ligase route)
Step 1 of 1: Succinate--CoA ligase [ADP-forming] subunit beta, gene sucC (BT9727_3577), UniProt Q6HEX9, EC 6.2.1.5
  succinyl-CoA + ADP + phosphate => succinate + ATP + CoA [RHEA:17661]
  succinyl-CoA + GDP + phosphate => GTP + succinate + CoA [RHEA:22120]
  Cofactors: Mg(2+)
  Evidence for the pathway: by sequence model
